Possible Homo sapiens genes, matched automatically to the figure's text: RASD2, MAPK14, HK1, GNB1, DAO, OMD, MTOR, DAOA, NOS3, TNF, NDUFS1, FAAH, TUBB, UQCRC1, IMPA1, LRRK2, MARK2, VIM, HNRNPK, PPARG, BECN1, RPS10, LEP, HSPA4, CLU, GSK3A, SLC25A1, YWHAZ, PRKCA, JUN, UBE2N, SDHA, GLS, RPL11, PPP3CA, GSK3B, DBI, PFKL, JARID2, NFKB1, BIK, HSPD1, NDUFS7, CASP3, AIR, IMPA2, HDAC2, BCL2, TNFRSF1A, FYN

Caption: Mood stabilizers and mt protein or pathway targets, as well as the schematic of precision psychiatry medicine. (A) Physical connectivity of NPD-linked mt proteins that are targets of the mood stabilizers. (B) Enriched (see for Benjamini-Hochberg FDR adjusted p-value) mt pathways targeted alone or shared by the mood stabilizers. (C) NPD-associated mt proteins targeted by one or more mood stabilizing medications (panel i) are highlighted (panel ii-iv) with their interacting partners as sub-networks. (D) Precision psychiatry model is shown by integrating various data features, which is fed into AI (or machine learning) algorithms to stratify and identify best therapeutic treatment for each subject through patient matching to evaluate treatment response and disease prognosis (see main text).
Paper: Mitochondria under the spotlight: On the implications of mitochondrial dysfunction and its connectivity to neuropsychiatric disorders. Mara Zilocchi, et al. Comput Struct Biotechnol J. 2020;18:2535-2546. PMC7522539, F4
Pathway figure: Mood stabilizers and mt protein or pathway targets, as well as the schematic of precision psychiatry medicine
